EC 1.14.14.114: amorpha-4,11-diene 12 monooxygenase

Reaction catalysed:
- (+)-amorpha-4,11-diene + 3 reduced [NADPH--hemoprotein reductase] + 3 O2 = (+)-artemisinate + 3 oxidized [NADPH--hemoprotein reductase] + 4 H2O + 4 H(+)
Other names: CYP71AV1
Comments:
- A cytochrome P450 (heme-thiolate) protein.
- Cloned from the plant Artemisia annua (sweet wormwood).
- Part of the biosynthetic pathway of artemisinin.
- Formerly EC 1.14.13.158.
Class: Oxidoreductases (EC 1.-.-.-) > Acting on paired donors, with incorporation or reduction of molecular oxygen. The oxygen incorporated need not be derived from O2 (EC 1.14.-.-) > With reduced flavin or flavoprotein as one donor, and incorporation of one atom of oxygen (EC 1.14.14.-)
Rhea reactions: (+)-amorpha-4,11-diene + 3 reduced [NADPH--hemoprotein reductase] + 3 O2 = (+)-artemisinate + 3 oxidized [NADPH--hemoprotein reductase] + 4 H2O + 4 H(+) (RHEA:32999)
Cofactors recorded on its proteins: heme (1)
Pathways recorded on its proteins:
- Sesquiterpene biosynthesis (1)

Swiss-Prot proteins (1 in 1 organisms):
- Artemisia annua (Sweet wormwood): CYP71AV1 (Q1PS23)
